Recon3D flux-consistent model: Vitamin E metabolism
Organism: Homo sapiens
5 reactions.

1. RE2327 (RE2327C), EC 1.14.99.10
   Ubiquinone-10 + Alpha-Tocopheryl Hydroquinone ⇌ Ubiquinol-10 + Alpha-Tocopheryl Quinone  (cytosol)
   Evidence: PMID 9223282

2. HMR 6500 (HMR_6500), EC 2.6.1.1, 2.6.1.7
   Ubiquinone-10 [mitochondrion] + Alpha-Tocopheryl Hydroquinone [cytosol] ⇌ Ubiquinol-10 [mitochondrion] + Alpha-Tocopheryl Quinone [cytosol]
   Evidence: PMID 9223282

3. RE2705 (RE2705C)
   Nitrite + Gama-Tocopheroxyl Radical ⇌ 5-Nitro-Gama-Tocopherol  (cytosol)
   Evidence: PMID 11890747, 9789014

4. HMR 6456 (HMR_6456), EC 2.6.1.1
   H+ + Gama-Tocopheroxyl Radical ⇌ (+)-Gama-Tocopherol  (cytosol)
   Evidence: PMID 9789014

5. RE2948 (RE2948C)
   H+ + (+)-Gama-Tocopherol + Peroxynitrite → H2O + 5-Nitro-Gama-Tocopherol  (cytosol)
   Evidence: PMID 11890747